Type: protein
Organism: Homo sapiens

Curated causal relations that act on it:
1. IL15RA (Interleukin-15 receptor subunit alpha) up-regulates [this protein] (indirect).
  Evidence (PMID 30029643; Homo sapiens): Since recent study demonstrated desert Hedgehog (DHH) signaling can repressed FAP-derived adipocyte differentiation through [this protein] [30], we tested the mRNA expression of DHH and [this protein] in injured muscle with injection of IL-15. As expected, mRNA levels of DHH and [this protein] were both upregulated (Fig. 2f).
2. SMO (Protein smoothened) increases the expression of [this protein] by transcriptional regulation (indirect).
  Evidence (PMID 28709001; Mus musculus): We identified that ciliary Hh signaling in FAPs regulates expression of [this protein]. Future experiments will determine whether [this protein] is a direct or indirect target of Hh signaling.

Regulated entity: TIMP3
Identifier: P35625
Protein name: Metalloproteinase inhibitor 3